The IFN-1 > BID > ROS pathway connects DNA damage with hyper-proliferation and malfunction of haematopoietic stem/progenitor cells (HSPCs)
The IFN-1 > BID > ROS pathway: Linking DNA damage with HSPC malfunction. Atan Gross, et al. Cell Cycle. 2017;16(9):819-820. PMC5444348, F1

The IFN-1 > BID > ROS pathway connects DNA damage with hyper-proliferation and malfunction of haematopoietic stem/progenitor cells (HSPCs). Loss of ATM, loss of ATM-mediated BID phosphorylation and/or DNA damage all result in mitochondrial accumulation of full-length BID and toxic ROS production. How nuclear DNA damage may trigger an IFN-1 response is currently unknown, but innate immune signaling via the cytoplasmic DNA recognition machinery involving cyclic GMP-AMP-Synthase (cGAS), stimulator of IFN-1 signaling (STING) and interferon response factor 3 (IRF3) seems a good bet. The mechanistic link between IFN-1 signaling and BID mobilization has not yet been explored and thus remains entirely obscure.

Text mining of the figure suggests these Homo sapiens genes: CGAS, IRF3, ATR, ATM, BID, MTCH2
